A biochemical reaction

## Equation
(3R)-3-[(Carboxylmethyl)amino]fatty acid + 2 2-Oxoglutarate + 2 Oxygen <=> (3R)-3-Isocyanyl-fatty acid + 2 Succinate + 3 CO2 + 2 H2O

## Compounds
  H2O (C00001, H2O)
  Oxygen (C00007, O2)
  CO2 (C00011, CO2)
  2-Oxoglutarate (C00026, C5H6O5)
  Succinate (C00042, C4H6O4)
  (3R)-3-[(Carboxylmethyl)amino]fatty acid (C22516, C5H8NO4R)
  (3R)-3-Isocyanyl-fatty acid (C22518, C4H4NO2R)

This reaction is (3R)-3-[(carboxylmethyl)amino]fatty acid,2-oxoglutarate:oxygen oxidoreductase (isonitrile-forming).
KEGG reaction R13014

## Enzymes
  (R)-3-[(carboxymethyl)amino]fatty acid dioxygenase/decarboxylase (EC 1.14.11.78)

## Comment
  two-step reaction (see R13012+R13013)
